ELA1 (SGD:S000005174)
Organism: Saccharomyces cerevisiae S288C
Type: Gene Ontology causal activity model

Annotated activities:
- ELA1 acts in ubiquitin-dependent protein catabolic process [mutant phenotype: PMID 17296727]
Other statements:
- ELA1 (contributes to ubiquitin-protein transferase activity) [mutant phenotype: PMID 17296727]
- ELA1 (located in cytoplasm) [high throughput direct assay: PMID 22842922]
- ELA1 (located in nucleus) [high throughput direct assay: PMID 22842922]
- ELA1 (part of Cul3-RING ubiquitin ligase complex) [mutant phenotype: PMID 17296727]
- ELA1 (part of elongin complex) [physical interaction: PMID 10753924]